# FabR regulon

Organism: Escherichia coli str. K-12 substr. MG1655
Source: RegPrecise 3
Regulator type: Transcription factor
Regulation mode: repressor
Size: 3 genes in 3 operons
Method: comparative genomics reconstruction; positions are relative to the first gene's start codon

Regulated operons:
- fabB. Site: GGCGTACAAGTGTACGCT at -65 (score 6.4). Genes: fabB (b2323): 3-oxoacyl-[acyl-carrier-protein] synthase I.
- fabA. Site: AGCGTACACGTGTTAGCT at -56 (score 6.3). Genes: fabA (b0954): 3-hydroxydecanoyl-[acyl-carrier-protein] dehydratase.
- hyIII. Site: AGCTAACAGGTGTTCACT at -81 (score 5.1). Genes: hyIII (b2899): COG1272: Predicted membrane protein, hemolysin III homolog.

Biological process: Fatty acid biosynthesis
Effector: Unsaturated acyl-ACP; Unsaturated acyl-CoA
Regulator family: TetR
Regulator locus tag: b3963
Regulog: FabR - Enterobacteriales
